Dual role of IL-6 in modulating insulin sensitivity in skeletal muscle
Dual Role of Interleukin-6 in Regulating Insulin Sensitivity in Murine Skeletal Muscle. Iria Nieto-Vazquez, et al. Diabetes. 2008 Dec;57(12):3211-3221. PMC2584126, F7

Dual role of IL-6 in modulating insulin sensitivity in skeletal muscle. IL-6 per se increases GLUT4 translocation to the plasma membrane by activating the LKB1/AMPK/AS160 pathway. A dual effect on insulin action is observed when myotubes are exposed to this cytokine. Short-term IL-6 treatment has an additive effect with insulin on glucose uptake, mimicking the positive effect of IL-6 on insulin sensitivity when released from muscle after exercise. However, chronic exposure (such as when secreted by obese adipose tissue) produces insulin resistance, with impaired GLUT4 translocation and defects in insulin signaling. Accordingly, IL-6 impairs insulin signaling at the level of IRS-1 by three mechanisms that involve 1) serine phosphorylation by JNK, 2) impairment on tyrosine phosphorylation by SOCS3, and 3) tyrosine dephosphorylation by PTP1B. LXR agonists and SP600125 overcome such resistance by producing downregulation of SOCS3 and PTP1B expression and inhibition of JNK, respectively.
